# AR-FOS complex

Organism: Homo sapiens
Source: CORUM
Cell line: LNCaP cells
Purification: coimmunoprecipitation; electrophoretic mobility shift assay
Reference: PMID 9211894

Experiments have shown that the androgen receptor (AR) and FOS (c-Fos) each can inhibit the ability of the other to bind to its respective DNA-binding site in vitro.

Subunits (2):
- FOS (Fos proto-oncogene, AP-1 transcription factor subunit): Protein c-Fos
- AR (androgen receptor): Androgen receptor

Synonyms: AR-AP1 complex
Functions: nucleus; regulation of DNA-templated transcription; cellular response to steroid hormone stimulus
Drugs: Using luciferase reporter gene experiments in LNCaP cells, it was shown that (the non-FDA approved drug) Metribolone (R1881) increases the activity of the AR-FOS complex (PMID: 9211894). However, FOS is a repressor of androgen receptor transactivation activity.
